# 3,5-dihydroxybenzoic acid
Type: synthetic organic

Targets:
1. HCA1 receptor [HCAR1] (agonist, full agonist; pEC50 3.7; human; PMID 22434674)
2. HCA1 receptor [Hcar1] (agonist, full agonist; pEC50 3.8; mouse; PMID 22434674)